MNXR145517: MAN1P transport inout via proton symport

Reaction: PMF [side 1] + alpha-D-mannose 1-phosphate [side 1] = PMF [side 2] + alpha-D-mannose 1-phosphate [side 2]
Mass and charge balanced. Transport between compartments.
Compounds:
- PMF (MNXM01; mnx:PMF), H, charge 1, SMILES [H+]
- alpha-D-mannose 1-phosphate (MNXM1106057; chebi:58409), C6H11O9P, charge -2, SMILES O=P([O-])([O-])O[C@H]1O[C@H](CO)[C@@H](O)[C@H](O)[C@@H]1O

The same reaction in each source database:
- BiGG MAN1Pt6 (MAN1P transport inout via proton symport): H+ [cytosol] + D-Mannose 1-phosphate [cytosol] = H+ [extracellular] + D-Mannose 1-phosphate [extracellular]
- ModelSEED rxn05609 (MAN1P transport in/out via proton symport; D-manose-1-phosphate transport in/out via proton symport; MAN1Pt6): H+ [outside] + D-Mannose1-phosphate [outside] = H+ [inside] + D-Mannose1-phosphate [inside]
- ModelSEED rxn30293 (D-manose-1-phosphate transport in/out via proton symport (extracellular to periplasm); D-manose-1-phosphate transport in/out via proton symport; MAN1P transport in/out via proton symport; MAN1Pt6ex): H+ [inside] + D-Mannose1-phosphate [inside] = H+ [outside] + D-Mannose1-phosphate [outside]
- ModelSEED rxn30294 (D-manose-1-phosphate transport in/out via proton symport (periplasm); D-manose-1-phosphate transport in/out via proton symport; MAN1P transport in/out via proton symport; MAN1Pt6pp): H+ [outside] + D-Mannose1-phosphate [outside] = H+ [inside] + D-Mannose1-phosphate [inside]
